Gamma-aminobutyric acid signaling pathway enabled by foxp2 Drer
GO-CAM causal activity model. Organism: Danio rerio.
Gene products: foxp2

Activities:
1. activity of foxp2 [mutant phenotype: PMID 34650032]
   is causally upstream of or within swimming behavior [mutant phenotype: PMID 34650032]
2. activity of foxp2 [mutant phenotype: PMID 34650032]
   is causally upstream of or within gamma-aminobutyric acid signaling pathway [mutant phenotype: PMID 34650032]
Other statements:
- foxp2
- molecular_function
- swimming behavior